Eptifibatide (adrenocorticotropin)

Organism: not recorded

Function:
Corticotropin (ACTH or adrenocorticotropic hormone) is a polypeptide hormone produced and secreted by the pituitary gland. It is an important player in the hypothalamic-pituitary-adrenal axis.